EC 3.4.13.23: cysteinylglycine-S-conjugate dipeptidase (BRENDA)
BRENDA pathways: glutathione metabolism
KEGG pathways: Glutathione metabolism
MetaCyc pathways: 4-hydroxy-2-nonenal detoxification; S-(6-hydroxy-4-methylhexan-4-yl)-L-cysteinylglycine degradation; camalexin biosynthesis; felinine and 3-methyl-3-sulfanylbutan-1-ol biosynthesis; gamma-glutamyl cycle; glucosinolate biosynthesis from dihomomethionine; glucosinolate biosynthesis from hexahomomethionine; glucosinolate biosynthesis from homomethionine; glucosinolate biosynthesis from pentahomomethionine; glucosinolate biosynthesis from phenylalanine; glucosinolate biosynthesis from tetrahomomethionine; glucosinolate biosynthesis from trihomomethionine; glucosinolate biosynthesis from tryptophan; glucosinolate biosynthesis from tyrosine; glutathione degradation (DUG pathway); glutathione-mediated detoxification I; glutathione-mediated detoxification II

Kageyama, T.; Suzuki, K.; Ohsumi, Y. Lap3 is a selective target of autophagy in yeast, Saccharomyces cerevisiae (2009), Biochem. Biophys. Res. Commun., 378, 551-557 .
Organisms: Saccharomyces cerevisiae
Localisation: cytosol; vacuole (Lap3 is spatially associated with Ape1 and selectively transported to the vacuole during nitrogen starvation. Gene products ATG11 and ATG19 are important for Lap3 transport. Lap3 is degraded within a couple of hours in the vacuole)
Names used: lap3

Rankin, B.B.; McIntyre, T.M.; Curthoys, N.P. Brush border membrane hydrolysis of S-benzyl-cysteine-p-nitroanilide, and activity of aminopeptidase M (1980), Biochem. Biophys. Res. Commun., 96, 991-996 .
Organisms: Rattus norvegicus
Substrates and products: L-Cys-Gly + H2O -> L-Cys + Gly; enzyme also cleaves Leu-4-nitroanilide and Ala-4-nitroanilide; S-benzyl-L-Cys-4-nitroanilide + H2O -> S-benzyl-L-Cys + 4-nitroaniline
Source tissue: kidney (renal brush border)

Joesch, C.; Sies, H.; Akerboom, T. Hepatic mercapturic acid formation involvement of cytosolic cysteinylglycine S-conjugate dipeptidase activity (1998), Biochem. Pharmacol., 56, 763-771 .
Organisms: Rattus norvegicus
Protein: Lap3 (Q68FS4) (cf. ECs 3.4.11.1, 3.4.11.5)
Substrates and products: bimane S-cysteinylglycine + H2O -> bimane S-cysteine + glycine
Function: physiological function (hepatic cysteinylglycine S-conjugate dipeptidase activity is involved in hepatic mercapturic acid formation from sinusoidal cysteinylglycine S-conjugates)
Localisation: cytosol (about 95% of total hepatic cysteinylglycine S-conjugate dipeptidase activity); plasma membrane (low specific hepatic cysteinylglycine S-conjugate dipeptidase activity is found in the canalicular plasmam membrane fraction)
Source tissue: liver

Semenza, G. Chromatographic purification of cysteinyl-glycinase (1957), Biochim. Biophys. Acta, 24, 401-413 .
Organisms: Sus scrofa
Substrates and products: cysteinylglycine + H2O -> cysteine + glycine
Inhibitors (-): p-chloromercuribenzoate (partial); Urea (completely inactive in presence of 6 M urea)
Source tissue: kidney
pH optimum: 7.3 (assay at)
Renaturation: denaturation by 6 M urea is almost completely reversible

Joesch, C.; Klotz, L.; Sies, H. Identification of cytosolic leucyl aminopeptidase (EC 3.4.11.1) as the major cysteinylglycine-hydrolysing activity in rat liver (2003), Biol. Chem., 384, 213-218 .
Organisms: Rattus norvegicus
Protein: Lap3 (Q68FS4) (cf. ECs 3.4.11.1, 3.4.11.5)
Substrates and products: bimane S-cysteinylglycine + H2O -> bimane S-cysteine + glycine; cysteinylglycine + H2O -> cysteine + glycine; cystinyl-bis-glycine + H2O -> ? + glycine
Inhibitors (-): bestatin (0.1 mM, 90% inhibition); o-phenanthroline (0.1 mM, 50% inihibition)
Specific activity: 0.54 µmol/min/mg (substrate bimane S-cysteinylglycine, pH not specified in the publication, temperature not specified in the publication); 1.6 µmol/min/mg (substrate cysteinylglycine, pH not specified in the publication, temperature not specified in the publication); 63.6 µmol/min/mg (substrate cystinyl-bis-glycine, pH not specified in the publication, temperature not specified in the publication)
Localisation: cytosol
Source tissue: liver
Names used: cytosolic aminopeptidase; lap3

Enenkel, C.; Wolf, D.H. BLH1 codes for a yeast thiol aminopeptidase, the equivalent of mammalian bleomycin hydrolase (1993), J. Biol. Chem., 268, 7036-7043 .
Organisms: Saccharomyces cerevisiae
Protein: LAP3 (Q01532)
Substrates and products: enzyme displays broad specificity, cleaving substrate with beta-naphthylamine as chromophore and also the corresponding 4-nitroanilides. Enzyme hydrolyzes aminopeptidase substrates with a neutral or basic amino acid and L-Glu-beta-naphthylamide
Function: physiological function (deletion of the BLHl gene is not lethal under normal growth conditions. blhl mutants show hypersensitivity to bleomycin)
Subunits: tetramer (4 * 55400, calculated from sequence and SDS-PAGE)
Molecular weight: 220000 Da (gel filtration)
pI: 6 (isoelectric focusing)
Names used: BLH1; lap3

Emter, R.; Natsch, A. The sequential action of a dipeptidase and a beta-lyase is required for the release of the human body odorant 3-methyl-3-sulfanylhexan-1-ol from a secreted Cys-Gly-S conjugate by Corynebacteria (2008), J. Biol. Chem., 283, 20645-20652 .
Organisms: Corynebacterium striatum
Protein: tpdA (B2KZE7)
Substrates and products: L-Glu-L-Trp + H2O -> L-glutamate + L-tryptophan; L-Ile-L-Asn + H2O -> L-isoleucine + L-asparagine; L-Leu-L-Ala + H2O -> L-leucine + L-alanine; L-Leu-L-Asn + H2O -> L-leucine + L-asparagine; L-Trp-L-Leu + H2O -> L-tryptophan + L-leucine; L-Val-L-Lys + H2O -> L-valine + L-lysine; enzyme hydrolyzes a relatively broad range of dipeptides such as Trp-Leu, Glu-Trp, Ile-Asn, Leu-Ala, but it is not able to cleave acidic amino acids from the C terminus or to cleave Cys-Gly; S-(1-hydroxy-3-methylhexan-3-yl)-L-cysteinylglycine + H2O -> S-(1-hydroxy-3-methylhexan-3-yl)-L-cysteine + glycine; S-benzyl-L-Cys-Gly + H2O -> S-benzyl-L-Cys + glycine
Inhibitors (-): 1,10-phenanthroline; pyridine-2,6-dicarboxylic acid
IC50: 0.015 mM for 1,10-phenanthroline (pH 7.0, temperature not specified in the publication); 0.015 mM for pyridine-2,6-dicarboxylic acid (pH 7.0, temperature not specified in the publication)
KM: 0.045 mM for S-(1-hydroxy-3-methylhexan-3-yl)-L-cysteinylglycine (pH 7.0, temperature not specified in the publication); 0.2 mM for S-benzyl-L-Cys-Gly (pH 7.0, temperature not specified in the publication)
Function: physiological function (enzyme is involved in formation of human axillary odor by the action of Corynebacteria on odorless axilla secretions. Co-incubation of either a synthetic Cys-Gly-S conjugate or fresh axilla secretions with both the C-S lyase and the dipeptidase TpdA releases the odorant 3-methyl-3-sulfanylhexan-1-ol)
Subunits: x * 50000, SDS-PAGE
Cloning: expression in Escherichia coli
Names used: thiol precursor dipeptidase; tpdA